2-Naphthol
KEGG compound C11713
Also called: beta-Naphthol

Properties
* Formula: C10H8O
* Exact mass: 144.0575
* Mol weight: 144.17

Reactions
* (1R,2S)-Naphthalene 1,2-oxide <=> 2-Naphthol (R07011)
* (1S,2R)-Naphthalene 1,2-oxide <=> 2-Naphthol (R07012)
* 2-Naphthol + NADPH + Oxygen + H+ <=> Naphthalene-1,2-diol + NADP+ + H2O (R07020)

Pathways
* Metabolism of xenobiotics by cytochrome P450 (map00980)
* Naphthalene family (map07114)

Cross-references
* CAS: 135-19-3
* PubChem: 13878
* ChEBI: 10432
* PDB-CCD: 03V[PDBj]
* J-GLOBAL: J2.530E
